Kinetic measurements of one enzymatic reaction
Escherichia coli: nitric oxide dioxygenase (EC 1.14.12.17), hmp (P24232). Source: Escherichia coli flavohemoglobin is an efficient alkylhydroperoxide reductase (PMID 12663656).
  forward direction; rate law Michaelis-Menten; recombinant; pH 7, 25 °C; concentration(NADH) 0.00025 M, concentration(unknown compound) 2e-07 to 1e-06 M, Km((9Z,11E)-(13S)-13-Hydroperoxyoctadeca-9,11-dienoate) 2.6e-05 ± 1.4e-05 M, Vmax 3.127e-05 ± 3.133e-06 mol s^-1 g^-1
  forward direction; rate law Michaelis-Menten; recombinant; pH 7, 25 °C; concentration(unknown compound) 2e-07 to 1e-06 M, concentration(NADH) 0.00025 M, Km((9Z,11E)-(13S)-13-Hydroperoxyoctadeca-9,11-dienoate) 0.000115 ± 3.3e-05 M, Vmax 1.453e-05 ± 3.583e-06 mol s^-1 g^-1

Reaction: NADH + H+ + (9Z,11E)-(13S)-13-Hydroperoxyoctadeca-9,11-dienoate <-> NAD+ + H2O + 13(S)-HODE (SABIO-RK)